# Cobalamin regulon

Organism: Bacteroides eggerthii DSM 20697
Source: RegPrecise 3
Regulator type: RNA regulatory element
Size: 14 genes in 3 operons
Method: comparative genomics reconstruction; positions are relative to the first gene's start codon

Regulated operons:
- BACEGG_00933-BACEGG_00934-BACEGG_00935-BACEGG_00936-btuB2-btuF2-btuC2-btuD2-BACEGG_00941. Element: TTTTGCAGTCGGGAA... at -346 (score 110). Genes: BACEGG_00933: Hypothetical protein; BACEGG_00934: Putative cell surface protein; BACEGG_00935: Putative cell wall biogenesis protein secretory protein; BACEGG_00936: Putative surface layer protein secretory protein; btuB2 (BACEGG_00937): Outer membrane vitamin B12 receptor BtuB; btuF2 (BACEGG_00938): Vitamin B12 ABC transporter, B12-binding component BtuF1; btuC2 (BACEGG_00939): Vitamin B12 ABC transporter, permease component BtuC1; btuD2 (BACEGG_00940): Vitamin B12 ABC transporter, ATPase component; BACEGG_00941: Hypothetical protein.
- BT1483. Element: ATTATCTTTGCAATG... at 1830 (score 102.3). Genes: BT1483 (BACEGG_02061): two-component system sensor histidine kinase.
- btuB1-BACEGG_02216-btuF1-btuC1. Element: TTATCTTTGCGGCGT... at -255 (score 107.1). Genes: btuB1 (BACEGG_02215): Outer membrane vitamin B12 receptor BtuB; BACEGG_02216: Hypothetical protein; btuF1 (BACEGG_02217): Vitamin B12 ABC transporter, B12-binding component BtuF1; btuC1 (BACEGG_02218): Vitamin B12 ABC transporter, permease component BtuC1.

Biological process: Cobalamin biosynthesis
Effector: Adenosylcobalamin
Regulator family: RF00174
Regulog: Cobalamin - Bacteroidaceae
